Reactions of a pathway with the enzymes measured for them
1. 2 H+ + L-Tryptophan + 2 NADPH + 2 O2 <-> 3 H2O + 2 NADP+ + CO2 + Indole-3-acetaldoxime
   Acting on paired donors with incorporation of molecular oxygen (EC 1.14): Sinapis alba CYP79B1 (O81345)
   tryptophan N-monooxygenase (EC 1.14.14.156): Arabidopsis thaliana
2. L-Isoleucine + 2-Oxoglutarate <-> L-Glutamate + 3-Methyl-2-oxopentanoate
   branched-chain-amino-acid transaminase (EC 2.6.1.42): Arabidopsis thaliana BCAT3 (Q9M401); Methanococcus aeolicus ilvE (A6UWA0)
   cofactors: Pyridoxal phosphate
3. L-Isoleucine + 2-Oxoglutarate <-> L-Glutamate + (S)-3-Methyl-2-oxopentanoate
   branched-chain-amino-acid transaminase (EC 2.6.1.42): Bacillus anthracis ilvE1 (Q81JD6); Bacillus cereus ilvE (Q84CY6); Bacillus subtilis ilvE (O31461), ilvK (P39576); Rattus norvegicus Bcat1 (P54690)
   activators (+): 1,4-Dithiothreitol
   cofactors: Pyridoxal phosphate
4. L-Leucine + 2-Oxoglutarate <-> L-Glutamate + 4-Methyl-2-oxopentanoate
   branched-chain-amino-acid transaminase (EC 2.6.1.42): Arabidopsis thaliana BCAT4 (Q9LE06), BCAT3 (Q9M401), BCAT2 (Q9M439); Bacillus anthracis ilvE1 (Q81JD6); Bacillus brevis; Bacillus cereus ilvE (Q84CY6); Bacillus subtilis ilvE (O31461), ilvK (P39576); Homo sapiens BCAT2 (O15382), BCAT1 (P54687); Methanococcus aeolicus ilvE (A6UWA0); Rattus norvegicus Bcat1 (P54690)
   aromatic-amino-acid transaminase (EC 2.6.1.57): Bacillus brevis
   aspartate transaminase (EC 2.6.1.1): Bacillus brevis
   methionine transaminase (EC 2.6.1.88): Arabidopsis thaliana BCAT4 (Q9LE06)
   2-aminoadipate transaminase (EC 2.6.1.39): Thermus thermophilus lysN (Q72LL6)
   activators (+): 1,4-Dithiothreitol
   inhibitors (-): Gabapentin
   cofactors: Pyridoxal phosphate
5. L-Valine + 2-Oxoglutarate <-> L-Glutamate + alpha-Ketovaline
   branched-chain-amino-acid transaminase (EC 2.6.1.42): Arabidopsis thaliana BCAT3 (Q9M401); Bacillus anthracis ilvE1 (Q81JD6); Bacillus cereus ilvE (Q84CY6); Bacillus subtilis ilvE (O31461), ilvK (P39576); Homo sapiens BCAT2 (O15382); Methanococcus aeolicus ilvE (A6UWA0); Rattus norvegicus Bcat2 (O35854), Bcat1 (P54690)
   activators (+): 1,4-Dithiothreitol
   cofactors: Pyridoxal phosphate
6. 3'-Phosphoadenylyl sulfate + Desulfoglucotropeolin <-> Adenosine 3',5'-bisphosphate + Glucotropeolin

Pathway: Glucosinolate biosynthesis (SABIO-RK).
Class: Biosynthesis of Other Secondary Metabolites